hydrogen oxidation III (anaerobic, NADP) in an organism that the file does not name
Subsystem of OptFlux repository model iCyh755, a genome-scale metabolic model of an organism that the file does not name. It holds 1 reaction and 5 genes.
The model file names no subsystems; reactions are grouped by the subsystem or pathway that their identifiers have in BiGG, VMH, KEGG or MetaCyc, so a group may be only a fragment of its pathway.

reaction | equation | compartment | EC | gene rule | PMID
rxn07200: hydrogen:NADP+ oxidoreductase | NADP + H2 => H+ + NADPH | cytosol | 1.12.1.3 | (Cyan8802_0093 and Cyan8802_0092) and Cyan8802_0094 and Cyan8802_0096 and Cyan8802_0095 | -

Genes: Cyan8802_0093, Cyan8802_0092, Cyan8802_0094, Cyan8802_0096, Cyan8802_0095